Organism: Enterobacter sp. (strain 638)

Sub-pathway: GMP from guanine
Step 1 of 1: Xanthine-guanine phosphoribosyltransferase, gene gpt (Ent638_0764), UniProt A4W6X0, EC 2.4.2.-, 2.4.2.22
  guanine + 5-phospho-alpha-D-ribose 1-diphosphate => GMP + diphosphate [RHEA:25424]
  xanthine + 5-phospho-alpha-D-ribose 1-diphosphate => XMP + diphosphate [RHEA:10800]
  hypoxanthine + 5-phospho-alpha-D-ribose 1-diphosphate => IMP + diphosphate [RHEA:17973]
  Cofactors: Mg(2+)
  Location: Cell inner membrane; Peripheral membrane protein
  Function: Purine salvage pathway enzyme that catalyzes the transfer of the ribosyl-5-phosphate group from 5-phospho-alpha-D-ribose 1-diphosphate (PRPP) to the N9 position of the 6-oxopurines guanine and xanthine to form the corresponding ribonucleotides GMP (guanosine 5'-monophosphate) and XMP (xanthosine 5'-monophosphate), with the release of PPi. To a lesser extent, also acts on hypoxanthine.
  Evidence for the pathway: by sequence model

Pathway: GMP biosynthesis via salvage pathway (purine metabolism) in Enterobacter sp. (strain 638).
